Glycine biosynthesis in Shewanella loihica (strain ATCC BAA-1088 / PV-4)

Class: Amino-acid biosynthesis

Sub-pathway: glycine from L-serine
Step 1 of 1: Serine hydroxymethyltransferase, gene glyA (Shew_1185), UniProt A3QC57, EC 2.1.2.1
  (6R)-5,10-methylene-5,6,7,8-tetrahydrofolate + glycine + H2O = (6S)-5,6,7,8-tetrahydrofolate + L-serine [RHEA:15481]
  Cofactors: pyridoxal 5'-phosphate
  Location: Cytoplasm
  Function: Catalyzes the reversible interconversion of serine and glycine with tetrahydrofolate (THF) serving as the one-carbon carrier. This reaction serves as the major source of one-carbon groups required for the biosynthesis of purines, thymidylate, methionine, and other important biomolecules. Also exhibits THF-independent aldolase activity toward beta-hydroxyamino acids, producing glycine and aldehydes, via a retro-aldol mechanism.
  Evidence for the pathway: by sequence model
